Text mining of the figure suggests these Homo sapiens genes: MAPK12, MAPK11, MAPK14, MAPK1, MAPK3, NFKBIA, MAPK9, TLR4, TLR2, EGFR, MAPK10, MAPK8, MAPK13

Caption: The signaling pathway of defensins and interleukins gene expression is regulated by PBA in porcine intestinal epithelial cells. Sodium phenyl butyrate (PBA) activated the NF-κB pathway via the phosphorylation of p65 and IκB α synthesis delayed and degraded. TLR2, TLR4, and EGFR were required for the PBA-mediated up-regulation of the HDPs. Meanwhile, histone deacetylase (HDAC) inhibition and an increased phosphorylation of histone H3 on serine S10 also occurred in PBA-induced HDP expression independently on TLR2 and TLR4. Furthermore, p38-MAPK suppressed PBA-induced pEP2C, pBD-1, pBD-3, IL-8, and IL-18 expression, and ERK1/2 abolished the regulation of pEP2C and pBD-1. In conclusion, HDPs and interleukins expression were regulated by PBA via a complex route system.
Paper: TLR2/4-mediated NF-κB pathway combined with the histone modification regulates β-defensins and interleukins expression by sodium phenyl butyrate in porcine intestinal epithelial cells. Xiujing Dou, et al. Food Nutr Res. 2018;62:10.29219/fnr.v62.1493. PMC6294838, Fig. 7
Pathway figure: Signaling pathway of defensins and interleukins gene expression is regulated by PBA in porcine intestinal epithelial cells
